Ortholog: CRISPR system Cascade subunit CasE
KEGG ortholog K19126
Symbol: casE, cse3

Functional classification
- KEGG Orthology (KO) > Brite Hierarchies > Protein families: signaling and cellular processes > Prokaryotic defense system
- Prokaryotic defense system > CRISPR-Cas system > Type I CRISPR-Cas system > Subtype I-E factors

Genes in model organisms
- Escherichia coli K-12 MG1655: casE

References
- Perez-Rodriguez R et al. Envelope stress is a trigger of CRISPR RNA-mediated DNA silencing in Escherichia coli. Mol Microbiol 79:584-99 (2011) doi:10.1111/j.1365-2958.2010.07482.x
